Abhd2: innate immunity interactions
Curated in InnateDB. Organism: Mus musculus.

- Abhd2 interacts with Irf8 (physical association; Abhd2 dna). chromatin immunoprecipitation array, macrophage, ascites, PMID 21731497